Lipa, lipase A, lysosomal acid, cholesterol esterase (Rattus norvegicus)
============================================================

Lipid-related gene in the LIPID MAPS Proteome Database (LMP012462). Gene ID 25055. UniProt Q6IMY6.

Synonyms: LAL; Lip1; Chole; Chole2;
Alternate names: lysosomal acid lipase/cholesteryl ester hydrolase; sterol esterase; cholesteryl esterase; lysosomal acid lipase 1; lysosomal acid lipase A; pancreatic cholesterol esterase; acid cholesteryl ester hydrolase; Cholesterol esterase (pancreatic) see D3Wox12 D3Wox13 D3Wox26 and D3Mgh25;
Map Location: 1q52
Summary: hydrolase that is involved in intracellular degradation of cholesteryl esters and triglycerides; mutation in gene causes Wolman's disease [RGD, Feb 2006]
Similarity: Belongs to the AB hydrolase superfamily. Lipase family
KEGG pathways: Lysosome; Steroid biosynthesis
GO function: lipase activity (IEA); sterol esterase activity (IEA)
GO process: cell morphogenesis (IEA); cell proliferation (IEA); cytokine production (IEA); homeostasis of number of cells within a tissue (IEA); inflammatory response (IEA); lipid catabolic process (IEA); lung development (IEA); tissue remodeling (IEA)
GO component: extracellular vesicular exosome (IEA)
Domains: Alpha/Beta hydrolase fold; Alpha/beta hydrolase fold-1; Lipase, eukaryotic; Partial AB-hydrolase lipase domain